Canonical biogenesis pathway and mechanisms of miRNA deregulation
Dysregulation of MicroRNAs in cancer. Pai-Sheng Chen, et al. J Biomed Sci. 2012;19(1):90-90. PMC3482395, F2

Canonical biogenesis pathway and mechanisms of miRNA deregulation. After RNA polymerse II-dependent transcription, pre-miRNAs are generated from pri-miRNAs or spliced RNA by Drosha-DGCR8 complex or intron splicing pathway, respectively. After exporting to cytoplasm, Dicer digests the pre-miRNAs to the mature miRNAs which guide the miRISC to inhibit target mRNAs. Factors in the yellow box indicate protein regulators or mechanisms leading to the aberrant biogenesis of miRNAs in cancer. See text for more detailed description.

Candidate Homo sapiens genes, from OCR of the figure and alias matching: MYC, AR, DROSHA, HNRNPA1, DGCR8
